Pathway figure: DNA repair after oxidative stress: current challenges
Paper: DNA repair after oxidative stress: current challenges. Bennett Van Houten, et al. Curr Opin Toxicol. 2018 Feb;7:9-16. PMC5693256, F2a
Candidate Homo sapiens genes, from OCR of the figure and alias matching: XRCC1, LIG3, APEX1, PARP1, OGG1

Caption: A. Common oxidized purines, B. Common oxidized pyrimidines, C. Base excision repair pathway in the nucleus: i. 8-oxoguaine is 8oxoguanine glycosylase, OGG1, which removes the damaged base and produces a 3′ nick, ii. This intermediate is recognized by apurinic endonuclease, APE1 that facilitate OGG1 turnover, and nicks the 5′ of the sugar moiety to generate a one base gap, iii. DNA polymerase β, XRCC1 and PARP1 are recruited to the gap and pol β fills in gap (iv) which is ligated close (v) D. Base excision repair in mitochondria. DNA polymerase γ provides gap filling and strand displacement synthesis that is trimmed by Exonuclease G (ExoG) and ligated by DNA ligase III. Adapted from [, ]
